6-nitrobenzo(a)pyrene
Danio rerio, Comparative Toxicogenomics Database, MeSH C034699

6-nitrobenzo(a)pyrene results in increased expression of mRNA:
- cyp1a (PMID 28186253)
